Vasopressin-neurophysin (UniProt Q9UEW6, HMDBP10751)

Organism: Homo sapiens
General function: Involved in neurohypophyseal hormone activity
Domains: Hormone_4; (PF00220)

Associated metabolites:
Oxytocin; Vasopressin

Gene Ontology:
Component: extracellular region
Function: binding; hormone activity; neuropeptide hormone activity; neurohypophyseal hormone activity; protein binding; receptor binding

References:
PMID 1740104